Ubiquitin–Proteasome Pathway
Source: PathBank, through Pathway Commons. Organism: Homo sapiens.
Genes (28): PSMA1, PSMA2, PSMA3, PSMA4, PSMA5, PSMA6, PSMA7, PSMB1, PSMB2, PSMB3, PSMB4, PSMB5, PSMB6, PSMB7, PSMC1, PSMC2, PSMC3, PSMC4, PSMC5, PSMC6, PSMD13, PSMD4, STUB1, UBA1, UBB, UBC, UBD, UBE2E1
Small molecules (2): ADP; ATP
Pathway Commons derived these pairs by rule from the database's reactions. Any PMIDs belong to those reactions, and may not test the pair.

Binary relations derived from the pathway's reactions:
- ATP is used to produce ADP.
- Found in complexes with one another: PSMA1, PSMA2, PSMA3, PSMA4, PSMA5, PSMA6, PSMA7, PSMB1, PSMB2, PSMB3, PSMB4, PSMB5, PSMB6, PSMB7, PSMC1, PSMC2, PSMC3, PSMC4, PSMC5, PSMC6, PSMD13, PSMD4, UBB, UBC, UBD [PMID 7811265, 9148964, 10983987, 11676531, 11812135, 14681455 and 2 more].
- Found in complexes with one another: UBA1, UBB, UBC, UBD.
- Found in complexes with one another: UBB, UBC, UBD, UBE2E1.
- STUB1 interacts with UBB [PMID 11146632, 14612456, 18292230, 36497031]; UBC [PMID 11146632, 14612456, 16307917, 18042044, 18292230, 21358815 and 1 more]; UBD; UBE2E1 [PMID 19713937, 21518764, 34057440, 35831314, 36027913].
- UBA1 interacts with UBB [PMID 17597759, 19410543, 20705607, 21209336]; UBC [PMID 17550899, 17597759, 17980597, 20705607, 20864041, 21209336 and 8 more]; UBD [PMID 22434192]; UBE2E1 [PMID 8576257, 15930137, 16428300, 17597759, 22069333, 25260751 and 6 more].
- Each of UBB, UBD interacts with UBE2E1.
- UBC interacts with UBE2E1 [PMID 34642328].